sraG
Escherichia coli K-12 MG1655, RegulonDB 14.5

Location: 3311183-3311398, forward strand
Promoter sequences: the transcription start is the capital letter

Genes in order:
1. sraG (b4449): small regulatory RNA SraG

Transcription units:
- sraG, from promoter sraGp (sigma70), start 0 from sraG, sequence cggtgtgttggccgtactggaatttacgaacgatcggattaagcaatgtaatatcctttcTctttcttagacagtacctta; ends at a mapped terminator. Strong evidence, PMID 11448770, 27495318.
